# Multidrug resistance outer membrane protein MdtP (mdtP, b4080, UniProt P32714)

Organism: Escherichia coli K-12 MG1655
General function: sulfathiazole transport
Specific function: Could be involved in resistance to puromycin, acriflavine and tetraphenylarsonium chloride.

## Gene Ontology
Function: cell outer membrane; integral component of membrane; lipid binding; response to antibiotic; sulfathiazole transmembrane transport; sulfathiazole transmembrane transporter activity; sulfathiazole transport